trehalose 6-phosphate:phosphate beta-D-glucosyltransferase
KEGG reaction R06044

[Equation]
Trehalose 6-phosphate + Orthophosphate <=> D-Glucose 6-phosphate + beta-D-Glucose 1-phosphate

[Compounds]
* Orthophosphate (C00009, H3PO4)
* D-Glucose 6-phosphate (C00092, C6H13O9P)
* beta-D-Glucose 1-phosphate (C00663, C6H13O9P)

[Enzymes]
* trehalose 6-phosphate phosphorylase (EC 2.4.1.216)

[Comment]
* Same as: R05767
